MNXR206239: reaction in the MetaNetX namespace

Reaction: R total 2 position (MNXM1563867) + 1-tetradecanoyl-sn-glycero-3-phosphocholine (MNXM60741) = Phosphatidylcholine (MNXM1564056) + H2O (WATER)
Not balanced or not checked.
Compounds:
- R total 2 position (MNXM1563867; vmhM:Rtotal2), CO2*, charge -1, SMILES [*]C(=O)[O-]
- 1-tetradecanoyl-sn-glycero-3-phosphocholine (MNXM60741; chebi:64489), C22H46NO7P, charge 0, SMILES CCCCCCCCCCCCCC(=O)OC[C@@H](O)COP(=O)([O-])OCC[N+](C)(C)C
- Phosphatidylcholine (MNXM1564056; vmhM:pchol_hs), C10H18NO8P*2, charge 0, SMILES [*]C(=O)OCC(COP(=O)([O-])OCC[N+](C)(C)C)OC([*])=O
- H2O (WATER; mnx:WATER), H2O, charge 0, SMILES [H]O[H]

The same reaction in each source database:
- VMH PCHOLMYR_HSPLA2: Water + Phosphatidylcholine => h + R total 2 position + 1-Myristoylglycerophosphocholine
